Relations of Homo sapiens YEATS4 in Comparative Toxicogenomics Database, through Pathway Commons
This database curates links between chemicals and genes. Its gene-to-gene pairs are inferred by rule, often only because both genes are linked to the same chemical, so the cited papers may not show a direct effect.

YEATS4 has its expression controlled by NOG [PMID 27188386].
YEATS4 has its state changed by AQP7 [PMID 11972053, 32406909]; AQP9 [PMID 11972053, 19341753, 32406909]; AS3MT [PMID 28537708, 32406909]; CTSL [PMID 23968587, 32406909]; GSTO1 [PMID 16930657, 32406909]; OGA; PNP [PMID 12928150, 19248796, 32406909]; SLCO1B1 [PMID 16479312, 32406909].
YEATS4 is affected by (-)-epigallocatechin 3-gallate [PMID 22079256]; 2,3,7,8-tetrachlorodibenzodioxine [PMID 21570461, 22574217]; CGP 52608 [PMID 28238834]; Lactic Acid [PMID 30851411]; all-trans-retinoic acid [PMID 21934132, 33167477]; aristolochic acid A [PMID 33212167]; arsenite(3-) [PMID 32406909]; benzo[a]pyrene [PMID 27901495]; benzo[a]pyrene diol epoxide I [PMID 20382639]; bisphenol A [PMID 29275510]; cisplatin [PMID 27392435]; dorsomorphin [PMID 27188386]; enzyme inhibitor [PMID 23301498]; ketoconazole [PMID 36621641]; menadione [PMID 20044591]; methylisothiazolinone [PMID 31629900]; potassium chromate [PMID 22079256]; silicon dioxide [PMID 25351596]; sunitinib [PMID 31533062]; trichostatin A [PMID 26272509, 27188386, 28542535]; valproic acid [PMID 23179753, 27188386].
YEATS4 is in a complex with G3BP1; RORA.